Pathway figure: Benzoic Acid Metabolism and Lipopolysaccharide Synthesis of Intestinal Microbiome Affects the Health of Ruminants under Free-Range and Captive Mode
Paper: Benzoic Acid Metabolism and Lipopolysaccharide Synthesis of Intestinal Microbiome Affects the Health of Ruminants under Free-Range and Captive Mode. Xuan Fu, et al. Life (Basel). 2022 Jul;12(7):1071. PMC9317595, F6

Caption: Functional pathway of biomarkers of captive and free-range ruminants. (A) Butyrate metabolism and benzoate degradation pathway of Oscillibacter valericigenes. (B) The lipopolysaccharide metabolic pathway of Ruminobacter amylophilus.
